MNXR118103: RXN-12678.c

Reaction: H(+) + (1R,3R)-chrysanthemate + (Z,S)-pyrethrolone = pyrethrin I + H2O
Mass and charge balanced.
Compounds:
- H(+) (MNXM1; mnx:PROTON), H, charge 1, SMILES [H+]
- (1R,3R)-chrysanthemate (MNXM726672; chebi:143900), C10H15O2, charge -1, SMILES CC(C)=C[C@@H]1[C@@H](C(=O)[O-])C1(C)C
- (Z,S)-pyrethrolone (MNXM9514; chebi:39111), C11H14O2, charge 0, SMILES C=C/C=C\CC1=C(C)[C@@H](O)CC1=O
- pyrethrin I (MNXM21405; chebi:27815), C21H28O3, charge 0, SMILES C=C/C=C\CC1=C(C)[C@@H](OC(=O)[C@@H]2[C@@H](C=C(C)C)C2(C)C)CC1=O
- H2O (WATER; mnx:WATER), H2O, charge 0, SMILES [H]O[H]

The same reaction in each source database:
- MetaCyc RXN-13467: pyrethrin I + H2O => (S)-pyrethrolone + (R,R)-chrysanthemate + H+
- ModelSEED rxn23098 (RXN-12678.c): H+ + Chrysanthemic acid + (S)-pyrethrolone = H2O + Pyrethrin I
